# 3(or 17)alpha-hydroxysteroid dehydrogenase
EC 1.1.1.209
Class: Oxidoreductases > Acting on the CH-OH group of donors > With NAD+ or NADP+ as acceptor
Systematic name: 3(or 17)alpha-hydroxysteroid:NAD(P)+ oxidoreductase
Also called: 3(17)alpha-hydroxysteroid dehydrogenase

Reaction:
* androsterone + NAD(P)+ = 5alpha-androstane-3,17-dione + NAD(P)H + H+

Reactions in KEGG:
* Androsterone + NAD+ <=> 5alpha-Androstane-3,17-dione + NADH + H+ (R02476)
* Androsterone + NADP+ <=> 5alpha-Androstane-3,17-dione + NADPH + H+ (R02477)

Substrates:
* androsterone; NAD+; NADP+

Products:
* 5alpha-androstane-3,17-dione; NADH; NADPH; H+

Comment:
* Acts on the 3alpha-hydroxy group of androgens of the 5alpha-androstane series; and also, more slowly, on the 17alpha-hydroxy group of both androgenic and estrogenic substrates (cf. EC 1.1.1.51 3(or 17)beta-hydroxysteroid dehydrogenase).

History:
* EC 1.1.1.209 created 1986

References:
* Lau PC et al. A 3(17) alpha-hydroxysteroid dehydrogenase of female rabbit kidney cytosol. Purification and characterization of multiple forms of the enzyme. J Biol Chem 257:9444-9 (1982) PMID:6955302
* Lau PC et al. Comparison of the multiple forms of the soluble 3(17) alpha-hydroxysteroid dehydrogenases of female rabbit kidney and liver. J Biol Chem 257:9450-6 (1982) PMID:6955303
